A compound

Properties
* Formula: C19H28N8O6
* Exact mass: 464.2132
* Mol weight: 464.4756

Name of this compound: Acetylblasticidin S
KEGG compound C02808

Cross-references
* PubChem: 5758
* ChEBI: 2413
* NIKKAJI: J2.739.653D
